Kinetic measurements of one enzymatic reaction
Enterococcus faecalis: Phosphotransferases with an alcohol group as acceptor (EC 2.7.1), aacA-aphD (P0A0C2). Source: Prodigious substrate specificity of AAC(6')-APH(2''), an aminoglycoside antibiotic resistance determinant in enterococci and staphylococci (PMID 10021417).
  forward direction; rate law Michaelis-Menten; recombinant; pH 8; concentration(ATP) 0.001 M, Km(Sisomicin) 1.21e-05 ± 1.1e-06 M, kcat/Km(Sisomicin) 3.28e+04 M^-1 s^-1, kcat 0.4 ± 0.01 s^-1, concentration(unknown compound) 0.02 mg/ml

Reaction: ATP + Sisomicin <-> ADP + Sisomicin phosphate (SABIO-RK)